Graphical abstract of this study
Metformin Inhibits Epithelial-to-Mesenchymal Transition of Keloid Fibroblasts via the HIF-1α/PKM2 Signaling Pathway. Rui Lei, et al. Int J Med Sci. 2019;16(7):960-966. PMC6643126, F5

Graphical abstract of this study. Metformin inhibits hypoxia-induced EMT of KFs via the HIF-1α/PKM2 signaling pathway.

Candidate Homo sapiens genes, from OCR of the figure and alias matching: RPS6KB2, PKM, HIF1A, RPS6KB1
